Curated chemical-gene interactions, Comparative Toxicogenomics Database
Organism: Eisenia fetida

The compound results in decreased activity of protein:
- CAT (PMID 20723980)

Effects on cell and tissue processes:
- the compound affects glutathione transferase activity (PMID 18380233)

Compound: metolachlor (MeSH C051786)
